Possible Homo sapiens genes, matched automatically to the figure's text: EFNB2, NEUROD1, TUBB4B, PTK2, PECAM1, S100A4, ATL1, AIFM2

Caption: Schematic diagram of this study. Ephrin B2 expression was up-regulated after high glucose treatment. High glucose-induced Ephrin B2 signaling triggered EndMT and endothelial damage, which mediated by the downstream FAK pathway. EndMT, endothelial-to-mesenchymal transition; FAK, focal adhesion kinase.
Paper: Ephrin B2 mediates high glucose induced endothelial-to-mesenchymal transition in human aortic endothelial cells. Cheng Yuan, et al. Cardiovasc Diagn Ther. 2020 Aug;10(4):778-785. PMC7487366, F6
Pathway figure: This study
